Organism: Homo sapiens
Source: DisGeNet, disease

Members (3):
- MTOR, TSC1, TSC2

Category: FOCAL CORTICAL DYSPLASIA OF TAYLOR